Possible Homo sapiens genes, matched automatically to the figure's text: KRAS, BRAF, MTOR, CCND1

Caption: Schematic illustration of pathway alterations involved in the development of low-grade serous carcinoma. The cardinal molecular genetic changes include somatic mutations in KRAS, BRFA and occasionally ERRB2 (encoding Her2/Neu) and PIK3CA. The mutated gene products constitutively activate the signaling pathways that regulate cellular proliferation and survival and promote tumor initiation and progression through several mechanisms including up regulation of glucose transporter-1. The size of the boxes containing specific genes reflects the relative frequency of the mutation and the thickness of the arrows indicates the relative contribution of the pathway alterations to tumor development.
Paper: Molecular Pathogenesis and Extraovarian Origin of Epithelial Ovarian Cancer. Shifting the Paradigm. Robert J. Kurman, et al. Hum Pathol. ;42(7):918-931. PMC3148026, F2
Pathway figure: Pathway alterations involved in the development of low-grade serous carcinoma
